Organism: Ruthia magnifica subsp. Calyptogena magnifica

Sub-pathway: L-isoleucine from 2-oxobutanoate
Step 2 of 4: Ketol-acid reductoisomerase (NADP(+)), gene ilvC (Rmag_0447), UniProt A1AW99, EC 1.1.1.86
  (2R)-2,3-dihydroxy-3-methylbutanoate + NADP(+) = (2S)-2-acetolactate + NADPH + H(+) [RHEA:22068]
  (2R,3R)-2,3-dihydroxy-3-methylpentanoate + NADP(+) = (S)-2-ethyl-2-hydroxy-3-oxobutanoate + NADPH + H(+) [RHEA:13493]
  Cofactors: Mg(2+)
  Evidence for the pathway: by sequence model
Step 3 of 4: Dihydroxy-acid dehydratase, gene ilvD (Rmag_0529), UniProt A1AWH6, EC 4.2.1.9
  (2R)-2,3-dihydroxy-3-methylbutanoate => 3-methyl-2-oxobutanoate + H2O [RHEA:24809]
  (2R,3R)-2,3-dihydroxy-3-methylpentanoate => (S)-3-methyl-2-oxopentanoate + H2O [RHEA:27694]
  Cofactors: [2Fe-2S] cluster, Mg(2+)
  Function: Functions in the biosynthesis of branched-chain amino acids. Catalyzes the dehydration of (2R,3R)-2,3-dihydroxy-3-methylpentanoate (2,3-dihydroxy-3-methylvalerate) into 2-oxo-3-methylpentanoate (2-oxo-3-methylvalerate) and of (2R)-2,3-dihydroxy-3-methylbutanoate (2,3-dihydroxyisovalerate) into 2-oxo-3-methylbutanoate (2-oxoisovalerate), the penultimate precursor to L-isoleucine and L-valine, respectively.
  Evidence for the pathway: by sequence model

Pathway: L-isoleucine biosynthesis (amino-acid biosynthesis) in Ruthia magnifica subsp. Calyptogena magnifica.
